MNXR180068: TR_met497_c_r

Reaction: trans-4-coumaroylshikimate (MNXM2787) [side 1] = trans-4-coumaroylshikimate (MNXM2787) [side 2]
Mass and charge balanced. Transport between compartments.
Compounds:
- trans-4-coumaroylshikimate (MNXM2787; chebi:57768), C16H15O7, charge -1, SMILES O=C(/C=C/C1=CC=C(O)C=C1)O[C@@H]1CC(C(=O)[O-])=C[C@@H](O)[C@H]1O

The same reaction in each source database:
- ModelSEED rxn31903 (TR_met497_c_r): 4-Coumaroylshikimate [inside] = 4-Coumaroylshikimate [outside]
